8,9-epoxyeicosatrienoic acid
Mus musculus, Comparative Toxicogenomics Database, MeSH C050715

Interactions in context:
- EPHX1 protein affects the hydrolysis of 8,9-epoxyeicosatrienoic acid (PMID 28975360)
- EPHX2 gene mutant form results in increased abundance of 8,9-epoxyeicosatrienoic acid (PMID 19896470)

Effects on cell and tissue processes:
- EPHX1 gene mutant form promotes the reaction [[EPHX2 gene mutant form results in decreased epoxide metabolic process] which results in decreased chemical synthesis of 8,9-epoxyeicosatrienoic acid metabolite], in Serum (PMID 29298899)
- [EPHX2 gene mutant form results in decreased epoxide metabolic process] which results in decreased chemical synthesis of 8,9-epoxyeicosatrienoic acid metabolite, in Serum (PMID 29298899)
- [Heroin affects fatty acid metabolic process] which results in increased abundance of 8,9-epoxyeicosatrienoic acid, in Liver (PMID 36502556)
